LDHC (Homo sapiens): relations recorded in HumanCyc
The pairs below are inferred automatically from reactions and complexes. Any citations are for those, not for the pair itself.

LDHC catalyses a step that follows the step catalysed by AGXT [PMID 6783036, 11276087]; AGXT2 [PMID 11276087, 20018850]; CTH [PMID 11276087, 19261609, 23600844]; GPT [PMID 1931970, 11276087]; GPT2 [PMID 11276087, 11863375]; HOGA1 [PMID 11276087, 21998747]; KYAT1 [PMID 7883047, 11276087]; KYAT3 [PMID 11276087]; LDHD [PMID 11276087, 11955284, 12127981]; ME1 [PMID 1935931, 1996957, 2440048, 3435492, 7757881, 11276087 and 8 more]; ME2 [PMID 11276087]; ME3 [PMID 11276087]; MPST [PMID 11276087, 16107337]; NPL [PMID 1996957, 2440048, 3435492, 11276087, 11377399, 16147865 and 4 more]; PKLR [PMID 1896471, 1996957, 2040271, 2440048, 3126495, 3435492 and 9 more]; PKM [PMID 1854723, 1896471, 1996957, 2040271, 2440048, 3126495 and 10 more]; SDS [PMID 11276087, 18342636]; SLC16A1 [PMID 11276087]; SLC16A7 [PMID 9786900, 11276087]; SLC16A8 [PMID 11276087].